Category: ECM-Receptor
Organism: Homo sapiens
Source: CellChatDB complex, category

Members (60):
- AGRN, CD36, CD44, CD47, CHAD, COL1A1, COL1A2, COL2A1, COL4A1, COL4A2, COL4A3, COL4A4, COL4A5, COL4A6, COL6A1, COL6A2, COL6A3, COL6A5, COL6A6, COL9A1, COL9A2, COL9A3, COMP, DAG1, DMP1, DSPP, FN1, GP6, HSPG2, IBSP, LAMA1, LAMA2, LAMA3, LAMA4, LAMA5, LAMB1, LAMB2, LAMB3, LAMC1, LAMC2, LAMC3, LRP8, PLAUR, RELN, SDC1, SDC4, SV2A, SV2B, SV2C, THBS1
- THBS2, THBS3, THBS4, TNC, TNN, TNR, TNXB, VLDLR, VTN, VWF